Reaction: H2O + 7,8-Dihydroneopterin 3'-triphosphate <-> Triphosphate + 6-Pyruvoyltetrahydropterin (SABIO-RK)